norcisapride
Homo sapiens, Comparative Toxicogenomics Database, MeSH C072044

Interactions in context:
- CYP3A4 protein affects the chemical synthesis of norcisapride (PMID 11717173)
- CYP3A4 protein affects the metabolism of norcisapride (PMID 11717173)
